EC 3.4.25.2: HslU-HslV peptidase (BRENDA) (part 2 of 3)

Cofactors:
- HslU does not hydrolyze ATPgammaS, an ATP analogue; Escherichia coli [Sundar 2012]
- HslU requires Mg2+ together with ATP for activity; Escherichia coli [Burton 2005]
- no activity with ATP-gammaS analogue, thermodynamic analysis of ATP-gammaS-binding and ATPase activity of wild-type ClpY and its T87I mutant, overview. In the presence of MBP-SulA and ClpQ, the mutant has about one-fourth of the ATPase activity of wild-type ClpY, ClpY mutant T87I in its hexameric form is defective in ATPase activity; Escherichia coli [Hsieh 2011]
- 5'-adenylyl beta,gamma-imidotriphosphate (can support peptide hydrolysis, but only after an initial time lag not seen with ATP. This delay decreases at higher temperatures and with higher HslV or HslU concentrations and is eliminated by preincubation of HslV and HslU together); Escherichia coli [Huang 1997]
- 5'-adenylyl beta,gamma-imidotriphosphate (can support peptide hydrolysis, but only after an initial time lag not seen with ATP. This delay decreases at higher temperatures and with higher HslV or HslU concentrations and is eliminated by preincubation of HslV and HslU together. Supports hydrolysis of casein and other polypeptides only 20% as well as ATP. But in presence of K+, Cs+ or NH4+, activation of casein degradation is even better than that by ATP, although it is not hydrolyzed); Escherichia coli [Huang 1997]
- 5'-adenylyl beta,gamma-imidotriphosphate (the enzyme degrades SulA and the fusion protein of SulA and maltose-binding protein in presence of ATP but not with ATPgammaS); Escherichia coli [Seong 1999]
- adenosine 5'-(alpha,beta-methylene)triphosphate (HslVU degrades insulin B-chain more rapidly in the presence of ATPgammaS than with ATP); Escherichia coli [Yoo 1997b]
- ATP; Escherichia coli, Haemophilus influenzae, Trypanosoma brucei, Plasmodium falciparum [Kuo 2004, Rashid 2012, Ambro 2012]
- ATP (ATP activates hydrolysis of benzyloxycarbonyl-GGL-7-amido-4-methylcoumarin 150fold); Escherichia coli [Rohrwild 1996]
- ATP (ATP binding and hydrolysis are critical for protein degradation by HslUV, an AAA+ machine containing one or two HslU ATPases and the HslV peptidase. Asymmetric mechanism of ATP binding and hydrolysis. Molecular contacts between HslU and HslV vary dynamically throughout the ATPase cycle. Nucleotide binding controls HslUV assembly and activity. Binding of a single ATP allows HslU to bind HslV, whereas additional ATPs must bind HslU to support substrate recognition and to activate ATP hydrolysis, which powers substrate unfolding and translocation); Escherichia coli [Yakamavich 2008]
- ATP (ATP concentrations that activate hydrolysis of benzyloxycarbonyl-GGL-7-amido-4-methylcoumarin are 50-100fold lower than those necessary for degradation of proteins, e.g. casein. ATP binding to a high affinity site triggers the formation of an active state capable of peptide cleavage, although ATP hydrolysis facilitates this process); Escherichia coli [Huang 1997]
- ATP (ATP-binding, but not its hydrolysis, is essential for assembly and proteolytic activity of HslVU. The ability of ATP and its analogs in supporting the proteolytic activity is closely correlated with their ability in supporting the oligomerization of HslU and the formation of the HslVU complex); Escherichia coli [Yoo 1997b]
- ATP (HslV and HslU can function together as a novel ATP-dependent protease, the HslVU protease. Pure HslV is a weak peptidase degrading certain hydrophobic peptides. HslU dramatically stimulates peptide hydrolysis by HslV when ATP is present. With a 1:4 molar ratio of HslV to HslU, approximately a 200fold increase in peptide hydrolysis is observed. HslV stimulates the ATPase activity of HslU 2-4fold. CTP and dATP are slowly hydrolyzed by HslU and allow some peptide hydrolysis); Escherichia coli [Yoo 1996]
- ATP (HslV can slowly hydrolyze insulin B-chain, casein or carboxymethylated lactalbumin, but its activity is stimulated 20fold by HslU in presence of ATP); Escherichia coli [Seol 1997]
- ATP (dependent on); Haemophilus influenzae, Escherichia coli, Trypanosoma cruzi [Kwon 2004, Azim 2005, Lien 2009a, Lee 2009, Lien 2009b, Barboza 2012, Sundar 2010, Park 2013]
- ATP (dependent on, HslU, ATP cleavage involves the pore motif GYVG); Escherichia coli [Park 2005]
- ATP (dependent on, an ATP-binding site in domain N, separate from its role in polypeptide, ClpY, oligomerization, is required for complex formation with ClpQ); Escherichia coli [Hsieh 2011]
- ATP (dependent on. The intermediate domain of HslU is required for robust ATP hydrolysis, ATP hydrolysis activities of wild-type and mutant enzymes, overview); Escherichia coli [Sundar 2012]
- ATP (no cleavage of SulA in absence of ATP); Escherichia coli [Nishii 2003]
- ATP (required, ATP); Escherichia coli [Burton 2005]
- ATP (the enzyme degrades SulA and the fusion protein of SulA and maltose-binding protein in presence of ATP but not with ATPgammaS); Escherichia coli [Seong 1999]
- ATPgammaS (HslVU degrades insulin B-chain more rapidly in the presence of ATPgammaS than with ATP); Escherichia coli [Yoo 1997b]
- beta,gamma-Imido-ATP (supports proteolytic activity to an extent less than 10% of that seen with ATP); Escherichia coli [Yoo 1997b]

Metals and ions:
- HslU requires Mg2+ together with ATP for activity; Escherichia coli [Burton 2005]
- CaCl2 (allows some peptidase and caseinase activity in the absence of any nucleotide, however Ca2+ abolishes ATP hydrolysis and prevents further activation by ATP and 5'-adenylyl beta,gamma-imidodiphosphate); Escherichia coli [Huang 1997]
- Cs+ (stimulates 4-6fold the peptidase activity with 5'-adenylyl beta,gamma-imidodiphosphate present and eliminates the time lag for activation, no stimulatory effect with ATP); Escherichia coli [Huang 1997]
- KCl; Haemophilus influenzae [Kwon 2004]
- KCl (stimulates 4-6fold the peptidase activity with 5'-adenylyl beta,gamma-imidodiphosphate present and eliminates the time lag for activation, no stimulatory effect with ATP); Escherichia coli [Huang 1997]
- Mg2+; Escherichia coli, Haemophilus influenzae [Park 2005, Kwon 2004, Azim 2005]
- Mg2+ (required); Escherichia coli [Burton 2005, Hsieh 2011, Sundar 2012]
- MgCl2 (allows some peptidase and caseinase activity in the absence of any nucleotide); Escherichia coli [Huang 1997]
- MnCl2 (allows some peptidase and caseinase activity in the absence of any nucleotide, however Mn2+ abolishes ATP hydrolysis and prevents further activation by ATP and 5'-adenylyl beta,gamma-imidodiphosphate); Escherichia coli [Huang 1997]
- NH4+ (stimulates 4-6fold the peptidase activity with 5'-adenylyl beta,gamma-imidodiphosphate present and eliminates the time lag for activation, no stimulatory effect with ATP); Escherichia coli [Huang 1997]

Activators (+):
- protease HslV can be activated by peptides derived from the C-termini of both ATPase isoforms HslU1 and HslU2. Five out of the six C-terminal residues of HslU2 are essential for binding to and activating HslV. Dodecapeptides derived from HslU of other parasites and bacteria are able to activate HslV with similar or even higher efficiency; Leishmania major [Kebe 2019]
- 1-(3,4-dihydroxyphenyl)-2-[2-(pyridin-2-yl)-1H-benzimidazol-1-yl]ethanone; Escherichia coli, Haemophilus influenzae [Rashid 2012]
- 1-(4-nitrophenyl)-2-[2-(pyridin-2-yl)-1H-benzimidazol-1-yl]ethanone; Escherichia coli, Haemophilus influenzae [Rashid 2012]
- 3-{(E)-[(2-hydroxynaphthalen-1-yl)methylidene]amino}-2-(4-nitrophenyl)quinazolin-4(3H)-one; Escherichia coli, Haemophilus influenzae [Rashid 2012]
- HslU (HslV can be activated by binding of a hexameric HslU(DELTAI)6 ring lacking the I domain. The activation is effected through a conformational change in hslV rather than through alteration of the size of the entry channel into the protease catalytic cavity. The two HslV6 rings in the protease dodecamer are activated independently rather than cooperatively); Haemophilus influenzae [Kwon 2003]
- HslU (HslV can slowly hydrolyze insulin B-chain, casein or carboxymethylated lactalbumin, but its activity is stimulated 20fold by HslU in presence of ATP); Escherichia coli [Seol 1997]
- HslU (HslV protomer interfaces perform distinct functions: whereas intra-ring interface participates in HslV:HslU interaction resulting in allosteric activation of HslV protease by HslU, the interring interfaces uphold the oligomeric form of HslV); Haemophilus influenzae, Escherichia coli, Thermotoga maritima [Azim 2007]
- HslU (protease HslV is activated by the ATPase HslU. Mutations in hslV that disrupt the interaction with the C termini of HslU invariably lead to inactive enzyme); Haemophilus influenzae [Ramachandran 2002]
- HslU (the HslU C-terminal tails act as a molecular switch for the assembly of HslVU complex and the activation of HslV peptidase); Escherichia coli [Seong 2002]
- HslU ATPase (natural activator); Escherichia coli, Haemophilus influenzae [Rashid 2012]
- N'-[(E)-(4-oxo-4H-chromen-2-yl)methylidene]benzohydrazide; Escherichia coli, Haemophilus influenzae [Rashid 2012]

Inhibitors (-):
- PSI, a classical proteasome inhibitor, does not influence the co-expression level of HslV and proteasome 20 in strain Be-78; PSI, a classical proteasome inhibitor, influences the co-expression level of HslV and proteasome 20 in strain Be-62; Trypanosoma cruzi [Barboza 2012]
- enzyme inactivation by 7.5% SDS and 10% v/v 2-mercaptoethanol; Escherichia coli [Hsieh 2011]
- protein binding, e.g. of Escherichia coli ClpS, SspB, or DegS PDZ domain polypeptides, to the C-terminus of substrates selectively slows HslUV degradation, the inhibition affects an early step in degradation. Synergistic effects of N- and C-terminal blocking; Escherichia coli [Sundar 2010]
- the I125-labeled nitrophenyl derivative 125iodo-NIP-Leu-Leu-Leu vinyl sulfone covalently modifies and inhibits HslV, but only in presence of HslU and ATP; Escherichia coli [Bogyo 1997]
- 3,4-dichloroisocoumarin (0.2 mM, 50% inhibition); Escherichia coli [Rohrwild 1996]
- acety-Leu-Leu-norleucinal (0.01 mM, 90% inhibition); Escherichia coli [Rohrwild 1996]
- ADP (when added together with ATP); Escherichia coli [Rohrwild 1996]
- ATP (inhibits the degradation of unfolded proteins by HslV); Escherichia coli [Lee 2007a]
- ATP (inhibits the degradation of unfolded proteins by HslV. This inhibitory effect of ATP is markedly diminished by substitution of the Arg86 residue located in the apical pore of HslV with Gly, suggesting that interaction of ATP with the Arg residue blocks access of unfolded proteins to the proteolytic chamber of HslV); Escherichia coli [Lee 2007b]
- benzyloxycarbonyl-Ile-Glu(tert-butyl)-Ala-Leu-al (0.001 mM, almost complete inhibition of peptidase activity, no inhibition of hydrolysis of insulin B-chain or other polypeptide substrates); Escherichia coli [Seol 1997]
- benzyloxycarbonyl-Leu-Leu-norleucinal (0.01 mM, 97% inhibition); Escherichia coli [Rohrwild 1996]
- benzyloxycarbonyl-Leu-Leu-norvalinal (0.004 mM, inhibits hydrolysis of both benzyloxycarbonyl-GGL-7-amido-4-methylcoumarin and insulin B-chain to a similar extent); Escherichia coli [Seol 1997]
- diisopropyl fluorophosphate (10 mM, about 70% inhibition); Escherichia coli [Yoo 1996]
- dithiothreitol; Escherichia coli [Yoo 1996]
- lactacystin (0.1 mM, 24% inhibition); Escherichia coli [Rohrwild 1996]
- lactacystin (in the presence of ATP, the proteasome inhibitor markedly increases the interaction between HslV and HslU and causes the activation of the HslU ATPase); Escherichia coli [Lee 2009]
- lactacystin (irreversible, much greater inhibition of the degradation of insulin B-chain than on peptide hydrolysis); Escherichia coli [Seol 1997]
- N-acetyl-Leu-Leu-norleucinal (i.e. calpain inhibitor-I, inhibits HslV); Escherichia coli [Azim 2005]
- NEM (0.1 mM, 62% inhibition); Escherichia coli [Rohrwild 1996]
- NEM (preincubation with followed by inactivation of dithiothreitol causes inhibition of peptide hydrolysis); Escherichia coli [Yoo 1996]
- NLVS (in the presence of ATP, the proteasome inhibitor markedly increases the interaction between HslV and HslU and causes the activation of the HslU ATPase); Escherichia coli [Lee 2009]
- phenylmethylsulfonyl fluoride; Escherichia coli [Nishii 2003]
- phenylmethylsulfonyl fluoride (1 mM, 10% inhibition); Escherichia coli [Rohrwild 1996]
- phenylmethylsulfonyl fluoride (2 mM, about 70% inhibition); Escherichia coli [Yoo 1996]

KM:
- Michaelis-Menten kinetics; Escherichia coli [Burton 2005]
- Michaelis-Menten steady-state kinetics of wild-type and point mutant as well as deletion mutant enzymes with Arc substrates and ATP, overview; Escherichia coli [Sundar 2012]
- kinetics, analysis of interaction of free and inhibited HslV with HslU; Escherichia coli [Azim 2005]
- 0.001 mM for SulA mutant P8L (pH 5.5, 37°C, recombinant enzyme); Haemophilus influenzae [Kwon 2004]
- 0.0023 mM for SulA (pH 5.5, 37°C, wild-type SulA, recombinant enzyme); Haemophilus influenzae [Kwon 2004]
- 0.0032 mM for SulA mutant I37V (pH 5.5, 37°C, recombinant enzyme); Haemophilus influenzae [Kwon 2004]
- 0.0034 mM for SulA mutant F10A (pH 5.5, 37°C, recombinant enzyme); Haemophilus influenzae [Kwon 2004]
- 0.004 mM for Arc1-53-st11-titin-ssrA (pH 7.6, 37°C, HslUV); Escherichia coli [Burton 2005]
- 0.0052 mM for Arc-MYL-st11 (pH 7.6, 37°C, HslUV); Escherichia coli [Burton 2005]
- 0.014 mM for Insulin B-chain (pH 8, 37°C); Escherichia coli [Seol 1997]
- 0.02 mM for Arc-st11-ssrA (wild-type HslU, pH 7.6, 37°C); Escherichia coli [Sundar 2012]
- 0.026 mM for Arc-st11-ssrA (HslU mutant Y91F, pH 7.6, 37°C); Escherichia coli [Sundar 2012]
- 0.04 mM for Arc-MYL-st11 plus (pH 7.6, 37°C, HslUV); Escherichia coli [Burton 2005]
- 0.125 mM for Arc-st11-ssrA (deletion mutant DELTA175-209linker, pH 7.6, 37°C); Escherichia coli [Sundar 2012]

kcat:
- 0.033 s-1 for SulA mutant P8L (pH 5.5, 37°C, recombinant enzyme); Haemophilus influenzae [Kwon 2004]
- 0.05 s-1 for SulA (pH 5.5, 37°C, wild-type SulA, recombinant enzyme); Haemophilus influenzae [Kwon 2004]
- 0.063 s-1 for SulA mutant F10A (pH 5.5, 37°C, recombinant enzyme); Haemophilus influenzae [Kwon 2004]
- 0.068 s-1 for SulA mutant I37V (pH 5.5, 37°C, recombinant enzyme); Haemophilus influenzae [Kwon 2004]
- 0.077 s-1 for Arc-MYL-st11 plus (pH 7.6, 37°C, HslUV); Escherichia coli [Burton 2005]
- 0.11 s-1 for Arc-MYL-st11 (pH 7.6, 37°C, HslUV); Escherichia coli [Burton 2005]
- 0.11 s-1 for Arc1-53-st11-titin-ssrA (pH 7.6, 37°C, HslUV); Escherichia coli [Burton 2005]

Function:
- ClpYQ or HslUV is a two-component ATP-dependent protease composed of ClpY or HslU, an ATPase with unfolding activity, and ClpQ or HslV, a peptidase. In the ClpYQ proteolytic complex, the hexameric rings of ClpY (HslU) are responsible for protein recognition, unfolding, and translocation into the proteolytic inner chamber of the dodecameric ClpQ (HslV). The highly conserved sequence GYVG, residues 90 to 93, pore I site, along with the GESSG pore II site, residues 265 to 269, contribute to the central pore of ClpY in domain N. These two central loops of ClpY are in the center of its hexameric ring in which the energy of ATP hydrolysis allows substrate translocation and then degradation by ClpQ. The pore I site of ClpY has an effect on the adjoining structural region in protein substrates, and the pore I site is essential for the translocation of substrates. The pore II site also interfaces with nearby regions in the substrates but is not necessary for their translocation. An ATP-binding site in domain N, separate from its role in polypeptide, ClpY, oligomerization, is required for complex formation with ClpQ. Tyr408 in ClpY, like residue 385 in ClpX, is necessary for self-oligomerization, and this activity is likely important for in vivo protein-subunit stability; Escherichia coli [Hsieh 2011]
- the enzyme is part of the HslVU enzyme complex, HslVU is an ATP-dependent protease consisting of two multimeric components: the HslU ATPase and the HslV peptidase, interaction between HslU and HslV; Trypanosoma cruzi [Barboza 2012]
- the enzyme is part of the HslVU enzyme complex, HslVU is an ATP-dependent protease consisting of two multimeric components: the HslU ATPase and the HslV peptidase, interaction between HslU and HslV. PSI, a classical proteasome inhibitor, does not influence the co-expression level of HslV and proteasome 20 in strain Be-78; Trypanosoma cruzi [Barboza 2012]
- the enzyme is part of the HslVU enzyme complex, HslVU is an ATP-dependent protease consisting of two multimeric components: the HslU ATPase and the HslV peptidase, interaction between HslU and HslV. PSI, a classical proteasome inhibitor, influences the co-expression level of HslV and proteasome 20 in strain Be-62; Trypanosoma cruzi [Barboza 2012]
- the enzyme is part of the HslVU enzyme complex, HslVU is an ATP-dependent protease consisting of two multimeric components: the HslU ATPase and the HslV peptidase, interaction between HslU and HslV. PSI, a classical proteasome inhibitor, influences the co-expression level of HslV and proteasome 20 in strain Y; Trypanosoma cruzi [Barboza 2012]
- evolution (Escherichia coli HslUV protease is a member of a major family of ATP-dependent AAA+ degradation machines); Escherichia coli [Sundar 2010]
- malfunction (depletion of HslUV leads to an increase in the number of kinetoplasts which undergo abnormal segregation, causing the appearance of giant kinetoplasts as a result of the overreplication of minicircle DNA); Trypanosoma brucei [Ambro 2012]
- physiological function (HslUV is involved in DNA replication and transcription); Trypanosoma brucei, Plasmodium falciparum, Escherichia coli [Ambro 2012]
- physiological function (HslV is essential for Leishmania donovani viability); Leishmania donovani [Chrobak 2012]
- physiological function (constrction of subunit HslU pseudohexamers containing mixtures of ATPase active and inactive subunits at defined positions in the hexameric ring. Genetic tethering impairs subunit HslV binding and degradation, even for pseudohexamers with six active subunits, but disulfide-linked pseudohexamers do not have these defects. Pseudohexamers containing different patterns of hydrolytically active and inactive subunits retain the ability to unfold protein substrates and/or collaborate with HslV in their degradation); Escherichia coli [Baytshtok 2017]
- physiological function (protease HslV can be activated by peptides derived from the C-termini of both ATPase isoforms HslU1 and HslU2. Five out of the six C-terminal residues of HslU2 are essential for binding to and activating HslV. Dodecapeptides derived from HslU of other parasites and bacteria are able to activate HslV with similar or even higher efficiency); Leishmania major [Kebe 2019]
- physiological function (the Hsp90 chaperone and the HslVU protease together regulate the level of TilS, involved in tRNA modification. Deletion of the genes coding for the HslVU protease suppresses the growth defect of an strain with hsp90 deleted, by increasing the cellular level of the essential TilS protein); Shewanella oneidensis [Honore 2019]
- physiological function (the enzyme is involved in a non-lysosomal degradation pathway important for Trypanosoma cruzi biology); Trypanosoma cruzi [Barboza 2012]
- physiological function (the protease complex subunits are involved in the control of cell cycle events); Trypanosoma brucei, Leishmania major [Mbang-Benet 2014]
- physiological function (the shoot dry weight of Medicago sativa plants inoculated with Rhizobium meliloti HslU, HslV, HslUV or protease ClpXP1 deletion mutants is significantly reduced, and plants display slower free-living growth. All deletion mutants produce less exopolysaccharide and succinoglycan. Protease complexes HslUV and ClpXP are closely associated with ribosomal and proteome quality control proteins); Sinorhizobium meliloti [Ogden 2019]
- physiological function leptospiral HslUV is an ATP-dependent chaperone-peptidase complex containing ATPase associated with various cellular activity (AAA+) and N-terminal nucleophile (Ntn) hydrolase superfamily domains, respectively, which hydrolyzes casein and chymotrypsin-like substrates. Hydrolysis is blocked by threonine protease inhibitors. The infection of J774A.1 acrophages causes the increase of leptospiral denatured protein aggresomes, but more aggresomes accumulate in hslUV gene-deleted mutant. Compared to the wild-type strain, infection of cells in vitro with the mutant result in a higher number of dead leptospires, less leptospiral colonyforming units and lower growth ability, but also display a lower half lethal dose, attenuated histopathological injury and decreased leptospiral loading in lungs, liver, kidneys, peripheral blood and urine in hamsters serovar Canicola; Leptospira interrogans [Dong 2017]

Localisation:
- kinetoplast; Trypanosoma brucei, Plasmodium falciparum [Ambro 2012]
- kinetoplast (HslV is localized in the kinetoplast of epimastigotes); Trypanosoma cruzi [Barboza 2012]

Source tissue:
- HslV and 20S proteasome are differently expressed in strain Be-62; Trypanosoma cruzi [Barboza 2012]
- HslV and 20S proteasome are differently expressed in strain Be-78; Trypanosoma cruzi [Barboza 2012]
- HslV and 20S proteasome are differently expressed in strain Y; Trypanosoma cruzi [Barboza 2012]
- epimastigote (HslV is localized in the kinetoplast of epimastigotes); Trypanosoma cruzi [Barboza 2012]
- promastigote; Leishmania major, Leishmania donovani [Mbang-Benet 2014, Chrobak 2012]
- trypomastigote; Trypanosoma brucei [Mbang-Benet 2014]

Variants:
- clpQ+Y+ promoter is fused to a lacZ reporter gene. The transcriptional or translational clpQ+::lacZ fusion gene is each crossed into lambda phage. The lambdaclpQ+::lacZ+, a transcriptional fusion gene, is used to form lysogens in the wild-type, rpoH or/and rpoS mutants. Upon shifting the temperature up from 30°C to 42°C, the wild-type transcriptional lambdaclpQ+::lacZ+ demonstrates an increased beta-galactosidase activity, overview. RpoH itself regulates clpQ+Y+ gene expression. The clpQ+Y+ message carries a conserved 71 bp at the 5'-untranslated region that is predicted to form the stem-loop structure by analysis of its RNA secondary structure; Escherichia coli [Lien 2009b]
- construction of deletion mutants DELTA175-209linker, DELTA175-209GG, and DELTA108-243GG; Escherichia coli [Sundar 2012]
- construction of mixed dodecamers having varied numbers of HslV and T1A subunits, and of a series of HslV dodecamers containing different numbers of active sites showing that HslV with only 6 active sites is sufficient to support full catalytic activity, a further reduction of the number of active sites leads to a proportional decrease in activity. Substrate-mediated stabilization of the HslV-HslU interaction remains unchanged until the number of the active sites is decreased to 6 but is gradually compromised upon further reduction. Deletion of Thr1 causes a dramatic increase in affinity between HslV and HslU; Escherichia coli [Lee 2009]
- construction of truncation mutants lacking the substrate binding residues 137-209 of ClpY; Escherichia coli [Lien 2009a]
- A188S (clpY mutant, the mutant shows altered interaction with SulA substrates, wild-type and mutant, and altered induction by arabinose or glutamate compared to the wild-type, overview); Escherichia coli [Lien 2009a]
- DELTA111-239 (2 Gly linker, amidolytic ativity is 60-80% of the activity of the wild-type enzyme, caseinolytic activity is 60-80% of the activity of the wild-type enzyme, activity with SulA-MBP fusion protein is less than 20% of the activity of the wild-type enzyme, ATPase activity is 60-80% of the activity of the wild-type enzyme); Escherichia coli [Song 2000]
- DELTA137-150 (2 Gly linker, amidolytic ativity, caseinolytic activity, activity with SulA-MBP fusion protein and ATPase activity are unchanged); Escherichia coli [Song 2000]
- DELTA175-209 (2 Gly linker, amidolytic ativity, caseinolytic activity, and ATPase activity are unchanged, activity with the SalU-MBP fusion protein is less than 20% of the activity of the wild-type enzyme); Escherichia coli [Song 2000]
- DELTA423-443 (5 Gly insertion, no amidolytic activity, no activity with casein and SulA-MBP fusion protein, no ATPase activity); Escherichia coli [Song 2000]
- DELTA83-92 (hydrolysis of casein, SulA-MBP or benzyloxycarbonyl-GGL-7-amido-4-methylcoumarin is less than 20% of the activity of the wild-type enzyme); Haemophilus influenzae [Ramachandran 2002]
- DELTA86-91 (hydrolysis of casein, SulA-MBP or benzyloxycarbonyl-GGL-7-amido-4-methylcoumarin is unchanged); Haemophilus influenzae [Ramachandran 2002]
- DELTA88-92 (3 Gly linker, amidolytic ativity, caseinolytic activity, activity with SulA-MBP fusion protein and ATPase activity are less than 20% of the activity of the wild-type enzyme); Escherichia coli [Song 2000]
- DELTA89-92 (1 Gly linker, amidolytic ativity is 40-60% of the activity of the wild-type enzyme, caseinolytic activity is 40-60% of the activity of the wild-type enzyme, activity with SulA-MBP fusion protein is less than 20% of the activity of the wild-type enzyme, ATPase activity is 40-60% of the activity of the wild-type enzyme); Escherichia coli [Song 2000]
- E193L/E194L (clpY mutant, the mutant shows altered interaction with SulA substrates, wild-type and mutant, and altered induction by arabinose or glutamate compared to the wild-type, overview); Escherichia coli [Lien 2009a]
- E266Q (amidolytic ativity, caseinolytic activity, activity with SulA-MBP fusion protein and ATPase activity are unchanged); Escherichia coli [Song 2000]
- E266Q/E385 (amidolytic ativity, caseinolytic activity, activity with SulA-MBP fusion protein and ATPase activity are unchanged); Escherichia coli [Song 2000]
- E286Q (amidolytic ativity is 40-60% of the activity of the wild-type enzyme, caseinolytic activity is 40-60% of the activity of the wild-type enzyme, activity with SulA-MBP fusion protein is 40-60% of the activity of the wild-type enzyme, ATPase activity is unchanged); Escherichia coli [Song 2000]
- E321Q (amidolytic ativity, caseinolytic activity, activity with SulA-MBP fusion protein and ATPase activity is less than 20% of the activity of the wild-type enzyme); Escherichia coli [Song 2000]
- E325E (amidolytic ativity, caseinolytic activity, activity with SulA-MBP fusion protein and ATPase activity are less than 20% of the activity of the wild-type enzyme. Crystal structure of the mutant complex is nearly identical to then active complex); Escherichia coli [Song 2000]
- E436K/D437K (amidolytic ativity is 60-80% of the activity of the wild-type enzyme, caseinolytic activity is unchanged, activity with SulA-MBP fusion protein is less than 20% of the activity of the wild-type enzyme, ATPase activity is unchanged); Escherichia coli [Song 2000]
- E61C (clpQ mutant); Escherichia coli [Lien 2009a]
- E88Q (amidolytic ativity is 20-40% of the activity of the wild-type enzyme, caseinolytic activity is less than 20% of the activity of the wild-type enzyme, activity with SulA-MBP fusion protein is less than 20% of the activity of the wild-type enzyme, ATPase activity is unchanged); Escherichia coli [Song 2000]
- E88Q/E266Q (amidolytic ativity is 20-40% of the activity of the wild-type enzyme, caseinolytic activity is less than 20% of the activity of the wild-type enzyme, activity with SulA-MBP fusion protein is less than 20% of the activity of the wild-type enzyme, ATPase activity is unchanged); Escherichia coli [Song 2000]
- E95W (amidolytic activity, activity with casein and ATPase activity are unchanged, activity with SulA-MBP fusion protein is 20-40% of the activity of the wild-type enzyme); Escherichia coli [Song 2000]
- G90P (mutation of the GYVG motif residues affects protein unfolding, ATP hydrolysis, affinity for ADP, and interaction of HslU and HslV, overview, the mutant shows 41% reduced ATP hydrolysis activity compared to wild-type HslU); Escherichia coli [Park 2005]
- G93A (amidolytic ativity is 20-40% of the activity of the wild-type enzyme, caseinolytic activity is 20-40% of the activity of the wild-type enzyme, activity with SulA-MBP fusion protein is less than 20% of the activity of the wild-type enzyme, ATPase activity is 40-60% of the activity of the wild-type enzyme); Escherichia coli [Song 2000]
- G93A (mutation of the GYVG motif residues affects protein unfolding, ATP hydrolysis, affinity for ADP, and interaction of HslU and HslV, overview); Escherichia coli [Park 2005]
- G93P (mutation of the GYVG motif residues affects protein unfolding, ATP hydrolysis, affinity for ADP, and interaction of HslU and HslV, overview); Escherichia coli [Park 2005]
- I186N (clpY mutant, the mutant does not interact with SulA compared to the wild-type ClpY); Escherichia coli [Lien 2009a]
- I312W (amidolytic ativity, caseinolytic activity, activity with SulA-MBP fusion protein and ATPase activity are higher than the wild-type activities); Escherichia coli [Song 2000]

References:
[Yoo 1996] Yoo, S.J.; Seol, J.H.; Shin, D.H.; Rohrwild, M.; Kang, M.S.; Tanaka, K.; Goldberg, A.L.; Chung, C.H. Purification and characterization of the heat shock proteins HslV and HslU that form a new ATP-dependent protease in Escherichia coli (1996), J. Biol. Chem., 271, 14035-14040.
[Yoo 1997b] Yoo, S.J.; Seol, J.H.; Seong, I.S.; Kang, M.S.; Chung, C.H. ATP binding, but not its hydrolysis, is required for assembly and proteolytic activity of the HslVU protease in Escherichia coli (1997), Biochem. Biophys. Res. Commun., 238, 581-585.
[Bogyo 1997] Bogyo, M.; McMaster, J.S.; Gaczynska, M.; Tortorella, D.; Goldberg, A.L.; Ploegh, H. Covalent modification of the active site threonine of proteasomal beta subunits and the Escherichia coli homolog HslV by a new class of inhibitors (1997), Proc. Natl. Acad. Sci. USA, 94, 6629-6634.
[Huang 1997] Huang, H.; Goldberg, A.L. Proteolytic activity of the ATP-dependent protease HslVU can be uncoupled from ATP hydrolysis (1997), J. Biol. Chem., 272, 21364-21372.
[Seong 2002] Seong, I.S.; Kang, M.S.; Choi, M.K.; Lee, J.W.; Koh, O.J.; Wang, J.; Eom, S.H.; Chung, C.H. The C-terminal tails of HslU ATPase act as a molecular switch for activation of HslV peptidase (2002), J. Biol. Chem., 277, 25976-25982.
[Nishii 2003] Nishii, W.; Takahashi, K. Determination of the cleavage sites in SulA, a cell division inhibitor, by the ATP-dependent HslVU protease from Escherichia coli (2003), FEBS Lett., 553, 351-354.
[Rohrwild 1996] Rohrwild, M.; Coux, O.; Huang, H.C.; Moerschell, R.P.; Yoo, S.J.; Seol, J.H.; Chung, C.H.; Goldberg, A.L. HslV-HslU: A novel ATP-dependent protease complex in Escherichia coli related to the eukaryotic proteasome (1996), Proc. Natl. Acad. Sci. USA, 93, 5808-5813.
[Seong 1999] Seong, I.S.; Oh, J.Y.; Yoo, S.J.; Seol, J.H.; Chung, C.H. ATP-dependent degradation of SulA, a cell division inhibitor, by the HslVU protease in Escherichia coli (1999), FEBS Lett., 456, 211-214.
[Song 2000] Song, H.K.; Hartmann, C.; Ramachandran, R.; Bochtler, M.; Behrendt, R.; Moroder, L.; Huber, R. Mutational studies on HslU and its docking mode with HslV (2000), Proc. Natl. Acad. Sci. USA, 97, 14103-14108.
[Seol 1997] Seol, J.H.; Yoo, S.J.; Shin, D.H.; Shim, Y.K.; Kang, M.S.; Goldberg, A.L.; Chung, C.H. The heat-shock protein HslVU from Escherichia coli is a protein-activated ATPase as well as an ATP-dependent proteinase (1997), Eur. J. Biochem., 247, 1143-1150.
[Ramachandran 2002] Ramachandran, R.; Hartmann, C.; Song, H.K.; Huber, R.; Bochtler, M. Functional interactions of HslV (ClpQ) with the ATPase HslU (ClpY) (2002), Proc. Natl. Acad. Sci. USA, 99, 7396-7401.
[Kwon 2003] Kwon, A.R.; Kessler, B.M.; Overkleeft, H.S.; McKay, D.B. Structure and reactivity of an asymmetric complex between HslV and I-domain deleted HslU, a prokaryotic homolog of the eukaryotic proteasome (2003), J. Mol. Biol., 330, 185-195.
[Park 2005] Park, E.; Rho, Y.M.; Koh, O.J.; Ahn, S.W.; Seong, I.S.; Song, J.J.; Bang, O.; Seol, J.H.; Wang, J.; Eom, S.H.; Chung, C.H. Role of the GYVG pore motif of HslU ATPase in protein unfolding and translocation for degradation by HslV peptidase (2005), J. Biol. Chem., 280, 22892-22898.
[Kwon 2004] Kwon, A.R.; Trame, C.B.; McKay, D.B. Kinetics of protein substrate degradation by HslUV (2004), J. Struct. Biol., 146, 141-147.
[Kuo 2004] Kuo, M.S.; Chen, K.P.; Wu, W.F. Regulation of RcsA by the ClpYQ (HslUV) protease in Escherichia coli (2004), Microbiology, 150, 437-446.
[Burton 2005] Burton, R.E.; Baker, T.A.; Sauer, R.T. Nucleotide-dependent substrate recognition by the AAA+ HslUV protease (2005), Nat. Struct. Mol. Biol., 12, 245-251.
[Azim 2005] Azim, M.K.; Goehring, W.; Song, H.K.; Ramachandran, R.; Bochtler, M.; Goettig, P. Characterization of the HslU chaperone affinity for HslV protease. [Erratum to document cited in CA143:073777] (2005), Protein Sci., 14, 2484.
[Lee 2007a] Lee, J.W.; Park, E.; Bang, O.; Eom, S.H.; Cheong, G.W.; Chung, C.H.; Seol, J.H. Nucleotide triphosphates inhibit the degradation of unfolded proteins by HslV peptidase (2007), Mol. Cell, 23, 252-257.
[Azim 2007] Azim, M.K.; Noor, S. Characterization of protomer interfaces in HslV protease, the bacterial homologue of 20S proteasome (2007), Protein J., 26, 213-219.
[Yakamavich 2008] Yakamavich, J.A.; Baker, T.A.; Sauer, R.T. Asymmetric nucleotide transactions of the HslUV protease (2008), J. Mol. Biol., 380, 946-957.
[Lee 2007b] Lee, J.W.; Park, E.; Bang, O.; Eom, S.H.; Cheong, G.W.; Chung, C.H.; Seol, J.H. Nucleotide triphosphates inhibit the degradation of unfolded proteins by HslV peptidase (2007), Mol. Cells, 23, 252-257.
[Lien 2009a] Lien, H.Y.; Shy, R.S.; Peng, S.S.; Wu, Y.L.; Weng, Y.T.; Chen, H.H.; Su, P.C.; Ng, W.F.; Chen, Y.C.; Chang, P.Y.; Wu, W.F. Characterization of the Escherichia coli ClpY (HslU) substrate recognition site in the ClpYQ (HslUV) protease using the yeast two-hybrid system (2009), J. Bacteriol., 191, 4218-4231.
[Lee 2009] Lee, J.W.; Park, E.; Jeong, M.S.; Jeon, Y.J.; Eom, S.H.; Seol, J.H.; Chung, C.H. HslVU ATP-dependent protease utilizes maximally six among twelve threonine active sites during proteolysis (2009), J. Biol. Chem., 284, 33475-33484.
[Lien 2009b] Lien, H.Y.; Yu, C.H.; Liou, C.M.; Wu, W.F. Regulation of clpQY (hslVU) gene expression in Escherichia coli (2009), Open Microbiol. J., 3, 29-39.
[Barboza 2012] Barboza, N.R.; Cardoso, J.; de Paula Lima, C.V.; Soares, M.J.; Gradia, D.F.; Hangai, N.S.; Bahia, M.T.; Lana, M.; Krieger, M.A.; Sa, R.G. Expression profile and subcellular localization of HslV, the proteasome related protease from Trypanosoma cruzi (2012), Exp. Parasitol., 130, 171-177.
[Hsieh 2011] Hsieh, F.C.; Chen, C.T.; Weng, Y.T.; Peng, S.S.; Chen, Y.C.; Huang, L.Y.; Hu, H.T.; Wu, Y.L.; Lin, N.C.; Wu, W.F. Stepwise activity of ClpY (HslU) mutants in the processive degradation of Escherichia coli ClpYQ (HslUV) protease substrates (2011), J. Bacteriol., 193, 5465-5476.
[Sundar 2010] Sundar, S.; McGinness, K.E.; Baker, T.A.; Sauer, R.T. Multiple sequence signals direct recognition and degradation of protein substrates by the AAA+ protease HslUV (2010), J. Mol. Biol., 403, 420-429.
[Sundar 2012] Sundar, S.; Baker, T.A.; Sauer, R.T. The I domain of the AAA+ HslUV protease coordinates substrate binding, ATP hydrolysis, and protein degradation (2012), Protein Sci., 21, 188-198.
[Mbang-Benet 2014] Mbang-Benet, D.E.; Sterkers, Y.; Morelle, C.; Kebe, N.M.; Crobu, L.; Portales, P.; Coux, O.; Hernandez, J.F.; Meghamla, S.; Pages, M.; Bastien, P. The bacterial-like HslVU protease complex subunits are involved in the control of different cell cycle events in trypanosomatids (2014), Acta Trop., 131, 22-31.
[Rashid 2012] Rashid, Y.; Kamran Azim, M.; Saify, Z.S.; Khan, K.M.; Khan, R. Small molecule activators of proteasome-related HslV peptidase (2012), Bioorg. Med. Chem. Lett., 22, 6089-6094.
[Chrobak 2012] Chrobak, M.; Foerster, S.; Meisel, S.; Pfefferkorn, R.; Foerster, F.; Clos, J. Leishmania donovani HslV does not interact stably with HslU proteins (2012), Int. J. Parasitol., 42, 329-339.
[Park 2013] Park, E.; Lee, J.W.; Yoo, H.M.; Ha, B.H.; An, J.Y.; Jeon, Y.J.; Seol, J.H.; Eom, S.H.; Chung, C.H. Structural alteration in the pore motif of the bacterial 20S proteasome homolog HslV leads to uncontrolled protein degradation (2013), J. Mol. Biol., 425, 2940-2954.
[Ambro 2012] Ambro, L.; Pevala, V.; Bauer, J.; Kutejova, E. The influence of ATP-dependent proteases on a variety of nucleoid-associated processes (2012), J. Struct. Biol., 179, 181-192.
[Dong 2017] Dong, S.; Hu, W.; Ge, Y.; Ojcius, D.; Lin, X.; Yan, J. A leptospiral AAA+ chaperone-Ntn peptidase complex, HslUV, contributes to the intracellular survival of Leptospira interrogans in hosts and the transmission of leptospirosis (2017), Emerg. Microbes Infect., 6, e105 .
[Kebe 2019] Kebe, N.M.; Samanta, K.; Singh, P.; Lai-Kee-Him, J.; Apicella, V.; Payrot, N.; Lauraire, N.; Legrand, B.; Lisowski, V.; Mbang-Benet, D.E.; Pages, M.; Bastien, P.; Kajava, A.V.; Bron, P.; Hernandez, J.F.; Coux, O. The HslV protease from Leishmania major and its activation by C-terminal HslU peptides (2019), Int. J. Mol. Sci., 20, 1021 .
[Ogden 2019] Ogden, A.; McAleer, J.; Kahn, M. Characterization of the Sinorhizobium meliloti HslUV and ClpXP protease systems in free-living and symbiotic states (2019), J. Bacteriol., 201, e00498 .
[Baytshtok 2017] Baytshtok, V.; Chen, J.; Glynn, S.E.; Nager, A.R.; Grant, R.A.; Baker, T.A.; Sauer, R.T. Covalently linked HslU hexamers support a probabilistic mechanism that links ATP hydrolysis to protein unfolding and translocation (2017), J. Biol. Chem., 292, 5695-5704 .
[Honore 2019] Honore, F.A.; Maillot, N.J.; Mejean, V.; Genest, O. Interplay between the Hsp90 chaperone and the HslVU protease to regulate the level of an essential protein in Shewanella oneidensis (2019), mBio, 10, e00269 .